MNXR165137: reaction in the MetaNetX namespace

Reaction: keto-D-fructose (MNXM1363863) + L-lysine (MNXM1364268) = Glucoselysine (MNXM156383) + H(+) (MNXM1) + H2O (WATER)
Mass and charge balanced.
Compounds:
- keto-D-fructose (MNXM1363863; chebi:48095), C6H12O6, charge 0, SMILES O=C(CO)[C@@H](O)[C@H](O)[C@H](O)CO
- L-lysine (MNXM1364268; chebi:32551), C6H15N2O2, charge 1, SMILES [NH3+]CCCC[C@H]([NH3+])C(=O)[O-]
- Glucoselysine (MNXM156383; chebi:138877), C12H24N2O7, charge 0, SMILES N[C@@H](CCCCN[C@@H]1[C@@H](O)[C@H](O)[C@@H](CO)O[C@H]1O)C(=O)O
- H(+) (MNXM1; mnx:PROTON), H, charge 1, SMILES [H+]
- H2O (WATER; mnx:WATER), H2O, charge 0, SMILES [H]O[H]

The same reaction in each source database:
- MetaCyc RXN-20900: keto-D-fructose + L-lysine => N6-(D-glucosyl)-L-lysine + H2O
